Pathway figure: Regulation of mammalian target of rapamycin (mTOR) by the LKB1/AMPK signaling pathway
Paper: Dysregulation of mTOR activity through LKB1 inactivation. Wei Zhou, et al. Chin J Cancer. 2013 Aug;32(8):427-433. PMC3845579, F1
Possible Homo sapiens genes, matched automatically to the figure's text: PTEN, TSC2, TSC1, RHEB, MTOR

Caption: Environmental stress leads to the activation of AMP-activated protein kinase (AMPK) by liver kinase B1 (LKB1), which subsequently activates hamartin (TSC1)/tuberin (TSC2) complex. The activation of this pathway down-regulates mTOR activity, which leads to cell growth arrest. mTOR activity can also be regulated by growth factors through the PI3K/PTEN/AKT pathway.
